MNXR169960: reaction in the MetaNetX namespace

Reaction: reduced [flavodoxin] + a C2-C8-saturated long-chain fatty acyl-[ACP] + O2 = oxidized [flavodoxin] + a (7S)-7-hydroxy-C2-C8-saturated long-chain fatty acyl-[ACP] + H2O
Not balanced or not checked.
Compounds:
- reduced [flavodoxin] (MNXM1090175; rheaG:10622)
- a C2-C8-saturated long-chain fatty acyl-[ACP] (MNXM1090638; rheaG:13382)
- O2 (MNXM735438; chebi:15379), O2, charge 0, SMILES O=O
- oxidized [flavodoxin] (MNXM1090176; rheaG:10623)
- a (7S)-7-hydroxy-C2-C8-saturated long-chain fatty acyl-[ACP] (MNXM1090642; rheaG:13418)
- H2O (WATER; mnx:WATER), H2O, charge 0, SMILES [H]O[H]

The same reaction in each source database:
- Rhea 52972: a C2-C8-saturated long-chain fatty acyl-[ACP] + reduced [flavodoxin] + O2 = a (7S)-7-hydroxy-C2-C8-saturated long-chain fatty acyl-[ACP] + oxidized [flavodoxin] + H2O + H(+)
